Organism: Homo sapiens
Source: Vesiclepedia, tissue

Members (7):
ANXA5, ENG, ICAM1, ITGAV, PECAM1, SELE, VCAM1

Category: Endothelial cells 